LHX2
Organism: Homo sapiens
Identifier: P50458
Protein name: LIM/homeobox protein Lhx2

Regulation collected from pathway and interaction resources:
1. LDB1 (LIM domain-binding protein 1) activates LHX2 [HuRI, SIGNOR; PMID 17005264]
2. MSX1 (Homeobox protein MSX-1) inhibits LHX2 [HPRD, SIGNOR; PMID 9697309]
3. E2F1 (Transcription factor E2F1) induces transcription of LHX2 [ENCODE-proximal, ExTRI, NTNU.Curated; PMID 23036195]
4. PRDM14 (PR domain zinc finger protein 14) regulates transcription of LHX2 [PAZAR, ReMap, DoRothEA confidence B; PMID 20953172]
5. hsa-miR-1238-3p targets the mRNA of LHX2 [miRTarBase; PMID 32526477]

Intercellular roles and location: intracellular